Canx: innate immunity interactions
Curated in InnateDB. Organism: Mus musculus.

Complex of 3 interactors (physical association). anti bait coimmunoprecipitation, pancreatic islet, PMID 20732873